Enzyme: crossover junction endodeoxyribonuclease
EC 3.1.21.10
Class: Hydrolases > Acting on ester bonds > Endodeoxyribonucleases producing 5'-phosphomonoesters
Also called: Hje endonuclease; Holliday junction endonuclease CCE1; Holliday junction resolvase; Holliday junction-cleaving endonuclease; Holliday junction-resolving endoribonuclease; RusA Holliday junction resolvase; RusA endonuclease; RuvC endonuclease; SpCCe1 Holliday junction resolvase; crossover junction endoribonuclease; cruciform-cutting endonuclease; endo X3; endonuclease RuvC; endonuclease VII; endonuclease X3; resolving enzyme CCE1

[Reaction]
  Endonucleolytic cleavage at a junction such as a reciprocal single-stranded crossover between two homologous DNA duplexes (Holliday junction)

[Comment]
  The enzyme from Saccharomyces cerevisiae has no endonuclease or exonuclease activity on single-stranded or double-stranded DNA molecules that do not contain Holliday junctions.

[Orthologs]
  cruciform cutting endonuclease 1 (CCE1, K17676): budding yeast CCE1
  crossover junction endodeoxyribonuclease RusA (rusA, K01160): E. coli rusA
  Rudiviridae holliday junction resolvase (hjc, K26527)
  holliday junction resolvase (hjr, hjc, K03552)
  crossover junction endodeoxyribonuclease RuvC (ruvC, K01159): E. coli ruvC

[History]
  EC 3.1.21.10 created 1989 as EC 3.1.22.4, modified 2003, transferred 2021 to EC 3.1.21.10

[References]
  Symington LS and Kolodner R. Partial purification of an enzyme from Saccharomyces cerevisiae that cleaves Holliday junctions. Proc Natl Acad Sci U S A 82:7247-51 (1985) PMID:3903750
  Shida T et al. Analysis of substrate specificity of the RuvC holliday junction resolvase with synthetic Holliday junctions. J Biol Chem 271:26105-9 (1996) PMID:8824253
  Shah R et al. The RuvC protein dimer resolves Holliday junctions by a dual incision mechanism that involves base-specific contacts. EMBO J 16:1464-72 (1997) PMID:9135161
  Fogg JM et al. Sequence and functional-group specificity for cleavage of DNA junctions by RuvC of Escherichia coli. Biochemistry 38:11349-58 (1999) PMID:10471285
  Lilley DM and White MF. The junction-resolving enzymes. Nat Rev Mol Cell Biol 2:433-43 (2001) PMID:11389467
  Middleton CL et al. Crystallization and preliminary X-ray diffraction studies of Hje, a HolliDay junction resolving enzyme from Sulfolobus solfataricus. Acta Crystallogr D Biol Crystallogr 59:171-3 (2003) PMID:12499561
